Candidate Homo sapiens genes, from OCR of the figure and alias matching: NLRP3, EGR1, HMGB1

Caption: Signaling targets of CO. CO has a high affinity for iron centers and thus can bind and modulate the cellular activity of hemoproteins. CO has been proposed to target sGC, which is a primary receptor of, and has a higher affinity for, nitric oxide []. The vasoregulatory effects of exogenous CO, are likely modulated by sGC, with possible contribution from direct ion channel modification []. CO has been implicated in several cellular effects, which include the modulation of inflammation, apoptosis and other cell death programs, and cellular proliferation. CO can also target immune responses by altering T cell proliferation and differentiation []. Mitochondria, the site of cellular energy generation, are believed to represent primary targets of CO action [,,,,,,] (see for detail). CO can modulate inflammatory responses via mtROS [,,,,,] and/or p38 MAPK-dependent inhibition of pro-inflammatory cytokines (e.g., IL-1β, TNF-α) and upregulation of the pro-inflammatory cytokine IL-10 [,]. The anti-inflammatory effect of CO has been associated with the modulation of Toll-like receptor activation [,]. The modulation of p38 MAPK and NF-κB activities also can modulate the apoptosis program in response to pro-death stimuli [,]. Additional mechanisms have been implicated in the regulation of inflammation by CO, including PPARγ/Egr-1 signaling [], modulation of hypoxia-inducible factor-1alpha (Hif-1α) signaling [], and normalization of HMGB1 levels []. CO can regulate the NLRP3 inflammasome pathway, a specialized platform for the maturation and secretion of pro-inflammatory cytokines such as IL-1β and IL-18. CO can also modulate the synthesis of specialized pro-resolving mediators, SPMs, to promote the resolution of inflammation [,,]. Abbreviations: cGMP: cyclic 3′-5′ guanosine monophosphate; CO: carbon monoxide, EGR-1: Early growth response-1; Hif-1α: hypoxia-inducible factor-1alpha; HMGB1: high mobility group box-1; MAPK: mitogen-activated protein kinase; NF-κB: nuclear factor kappa-B; NLRP3: nucleotide-binding domain, leucine-rich-containing family, pyrin domain-containing-3; PPAR-γ: peroxisome proliferator-activated receptor-γ; sGC: soluble guanylate cyclase; SPMs, specialized pro-resolving mediators.
Paper: Therapeutic Potential of Heme Oxygenase-1 and Carbon Monoxide in Acute Organ Injury, Critical Illness, and Inflammatory Disorders. Stefan W. Ryter. Antioxidants (Basel). 2020 Nov;9(11):1153. PMC7699570, Figure 2
Pathway figure: Signaling targets of CO
